Pathway figure: The organofluorine biosynthetic pathway from S
Paper: Synthetic biology approaches to fluorinated polyketides. Benjamin W. Thuronyi, et al. Acc Chem Res. ;48(3):584-592. PMC4833005, F2
Automatic matches of the figure's words to Homo sapiens gene names (unchecked): FBL, SLTM

Caption: The organofluorine biosynthetic pathway from S. cattleya and conversion of fluoroacetate into fluorocitrate.
